EC 4.99.1.10: magnesium dechelatase (BRENDA)
KEGG pathways: Biosynthesis of secondary metabolites; Porphyrin metabolism
MetaCyc pathways: chlorophyll a degradation I; chlorophyll a degradation II; chlorophyll a degradation III

Protein:
- Brassica oleracea, Fagus sylvatica, Oenanthe javanica, Triticum aestivum, Chenopodium album, Chlamydomonas reinhardtii, Fragaria x ananassa, Raphanus sativus, Ginkgo biloba [Kaewsuksaeng 2010, Kraj 2015, Yang 2016, Wang 2004, Suzuki 2002, Matsuda 2016, Costa 2002, Suzuki 2005, Kunieda 2005, Tang 2001]
- ecotype Col-0; Arabidopsis thaliana [Buechert 2011]
- variant Italica; Brassica oleracea [Shi 2016]
- variant parachinensis; Brassica rapa [Zhang 2011]

Natural substrates and products:
- no activity with chlorophylide a; Brassica oleracea [Kaewsuksaeng 2010]
- chlorophyll a + 2 H+ -> pheophytin a + Mg2+; Chlamydomonas reinhardtii, Ginkgo biloba [Matsuda 2016, Tang 2001]
- chlorophyllide a + 2 H+ -> pheophorbide a + Mg2+; Arabidopsis thaliana, Fagus sylvatica, Oenanthe javanica, Triticum aestivum, Brassica rapa, Fragaria x ananassa, Raphanus sativus, Chenopodium album, Brassica oleracea [Buechert 2011, Kraj 2015, Yang 2016, Wang 2004, Zhang 2011, Costa 2002, Suzuki 2005, Kunieda 2005, Shi 2016]
- chlorophyllin a + 2 H+ -> pheophytin a + Mg2+; Brassica oleracea [Kaewsuksaeng 2010]

Substrates and products:
- the enzyme exhibits no activity against chlorophyll b and chlorophyllide a, protochlorophyll am chlorophyll c2, and Zn-chlorophyll a; Chlamydomonas reinhardtii [Matsuda 2016]
- the enzyme is not active with chlorophyllide a; Chenopodium album [Suzuki 2002]
- 7-hydroxymethyl chlorophyll a + 2 H+ -> ? (low activity); Chlamydomonas reinhardtii [Matsuda 2016]
- chlorophyll a' + 2 H+ -> ? (low activity); Chlamydomonas reinhardtii [Matsuda 2016]
- chlorophyllin a + 2 H+ -> pheophorbin a + Mg2+; Chenopodium album, Brassica oleracea [Suzuki 2002, Kunieda 2005, Shi 2016]
- chlorophyllin a + 2 H+ -> pheophytin a + Mg2+; Arabidopsis thaliana, Fagus sylvatica, Oenanthe javanica, Triticum aestivum, Brassica rapa, Fragaria x ananassa, Raphanus sativus [Buechert 2011, Kraj 2015, Yang 2016, Wang 2004, Zhang 2011, Costa 2002, Suzuki 2005]
- divinyl chlorophyll a + 2 H+ -> ? (low activity); Chlamydomonas reinhardtii [Matsuda 2016]

Metals and ions:
- not influenced by K+; Arabidopsis thaliana [Buechert 2011]

Activators (+):
- not influenced by N-ethylmaleimide; Raphanus sativus [Suzuki 2005]
- EDTA; Fragaria x ananassa [Costa 2002]
- EDTA (111% activity at 1 mM); Chenopodium album [Suzuki 2002]
- EDTA (132% activity at 1 mM); Raphanus sativus [Suzuki 2005]
- EDTA (170.72% activity at 40 mM); Arabidopsis thaliana [Buechert 2011]
- H2O2; Fragaria x ananassa [Costa 2002]
- H2O2 (122.39% activity at 0.1 mM); Arabidopsis thaliana [Buechert 2011]
- histidine (152% activity at 1 mM); Chenopodium album [Suzuki 2002]
- naringenin; Fragaria x ananassa [Costa 2002]
- p-coumaric acid; Fragaria x ananassa [Costa 2002]
- Tiron (185% activity at 1 mM); Chenopodium album [Suzuki 2002]
- umbelliferone; Fragaria x ananassa [Costa 2002]

Inhibitors (-):
- not influenced by NaN3; Chenopodium album [Suzuki 2002]
- Ca2+; Fragaria x ananassa [Costa 2002]
- caffeic acid; Fragaria x ananassa [Costa 2002]
- catechin; Fragaria x ananassa [Costa 2002]
- dithiothreitol (complete inhibition at 1 mM); Raphanus sativus [Suzuki 2005]
- ellagic acid; Fragaria x ananassa [Costa 2002]
- Hg2+ (strong inhibition); Fragaria x ananassa [Costa 2002]
- HgCl2 (21.25% residual activity at 10 mM); Arabidopsis thaliana [Buechert 2011]
- hydroquinone (11% residual activity at 1 mM); Chenopodium album [Suzuki 2002]
- KCN (19% residual activity at 1 mM); Chenopodium album [Suzuki 2002]
- Mg2+; Fragaria x ananassa [Costa 2002]
- MgCl2 (16% residual activity at 1 mM); Arabidopsis thaliana [Buechert 2011]
- propyl gallate (4% residual activity at 1 mM); Chenopodium album [Suzuki 2002]
- quercetin (very strong inhibition); Fragaria x ananassa [Costa 2002]
- reduced glutathione; Fragaria x ananassa [Costa 2002]
- reduced glutathione (56.59% residual activity at 10 mM); Arabidopsis thaliana [Buechert 2011]
- Sodium ascorbate (20% residual activity at 1 mM); Raphanus sativus [Suzuki 2005]
- Sodium ascorbate (complete inhibition at 1 mM); Chenopodium album [Suzuki 2002]
- Tiron (15% residual activity at 1 mM); Raphanus sativus [Suzuki 2005]

KM:
- 0.000062 mM for chlorophyllin a (at pH 7.2 and 50°C); Arabidopsis thaliana [Buechert 2011]
- 0.000081 mM for chlorophyllin a (in 50 mM Tris-tricine buffer, at 37°C and pH 8.8); Fragaria x ananassa [Costa 2002]
- 0.0000951 mM for chlorophyllin a (at pH 7.5 and 30°C); Chenopodium album [Suzuki 2002]

Specific activity:
- 0.000000004 µmol/min/mg (crude extract, at pH 7.5 and 30°C); Chenopodium album [Suzuki 2002]
- 0.00000105 µmol/min/mg (after 28fold purification, at pH 7.5 and 30°C); Chenopodium album [Suzuki 2002]

Function:
- physiological function (the activity of Mg-dechelatase is closely associated with the chlorophyll degradation during the leaf senescence process in harvested Chinese flowering cabbages under dark conditions); Brassica rapa [Zhang 2011]
- physiological function (the enzyme plays an important role in the process of autumnal coloring of the foliage by catalyzing the first step of chlorophyll degradation); Ginkgo biloba [Tang 2001]

Expression:
- the enzyme is not induced during senescence; Raphanus sativus [Suzuki 2005]
- down-regulated (Mg-dechelatase activity is low during leaf senescence); Fagus sylvatica [Kraj 2015]
- down-regulated (during strawberry fruit ripening, the Mg-dechelatase activity decreases from small green to large green stage and then increases again in mature fruit); Fragaria x ananassa [Costa 2002]
- up-regulated (Mg-dechelatase activity is higher in Diuraphis noxia-infested wheat lines than in uninfested plants); Triticum aestivum [Wang 2004]
- up-regulated (during dark-induced senescence, the activity increases over time until reaching a maximum at day 4, and then decreases); Arabidopsis thaliana [Buechert 2011]
- up-regulated (overall patterns of Mg-dechelatase activities display an increasing trend during the senescence process); Brassica rapa [Zhang 2011]
- up-regulated (the activity of M g-dechelatase in yellow leaves is higher than in green leaves); Ginkgo biloba [Tang 2001]
- up-regulated (the activity of Mg-dechelatase increases throughout senescence); Oenanthe javanica [Yang 2016]

Source tissue:
- cotyledon; Raphanus sativus [Suzuki 2005]
- fruit; Fragaria x ananassa [Costa 2002]
- leaf; Arabidopsis thaliana, Fagus sylvatica, Chenopodium album, Ginkgo biloba [Buechert 2011, Kraj 2015, Suzuki 2002, Kunieda 2005, Tang 2001]

Subunits:
- x * 42000, SDS-PAGE; Arabidopsis thaliana [Buechert 2011]
- x * 70000, SDS-PAGE; Brassica oleracea [Kaewsuksaeng 2010]

Molecular weight:
- 20000 Da (gel filtration); Chenopodium album [Suzuki 2002]
- 2180 Da (gel filtration); Fragaria x ananassa [Costa 2002]

pH optimum:
- 7.1 (in phosphate buffer); Fragaria x ananassa [Costa 2002]
- 7.2; Arabidopsis thaliana [Buechert 2011]
- 7.5; Chenopodium album [Suzuki 2002]
- 8.6 (in Tris-tricine buffer); Fragaria x ananassa [Costa 2002]

Temperature optimum:
- 50 °C; Arabidopsis thaliana, Fragaria x ananassa [Buechert 2011, Costa 2002]

Thermal stability:
- 100 °C (at high ionic strength, the enzyme extract is inactivated after 10 min at 100°C); Fragaria x ananassa [Costa 2002]
- 55 °C (the purified protein is relatively heat stable and loses half of its activity after 10 min at 55°C); Chenopodium album [Suzuki 2002]

Cloning:
- expressed in Escherichia coli Rosetta (DE3) cells and in Arabidopsis thaliana cells; Chlamydomonas reinhardtii [Matsuda 2016]

Purification:
- ammonium sulfate precipitation, DEAE-650M column chromatography, butyl-650M column chromatography, HW-55F gel filtration, and Sephacryl S-200 gel filtration; Brassica oleracea [Kaewsuksaeng 2010]
- DEAE -Toyopearl column chromatography, butyl column chromatography. and HW-55 gel filtration; Chenopodium album [Suzuki 2002]
- Superdex gel filtration; Chenopodium album [Kunieda 2005]

Names used:
- MCS; Raphanus sativus, Chenopodium album [Suzuki 2005, Kunieda 2005]
- MDS; Arabidopsis thaliana, Fragaria x ananassa [Buechert 2011, Costa 2002]
- Mg-dechelatase; Brassica oleracea, Arabidopsis thaliana, Fagus sylvatica, Oenanthe javanica, Triticum aestivum, Brassica rapa, Chenopodium album, Chlamydomonas reinhardtii, Fragaria x ananassa, Raphanus sativus, Ginkgo biloba [Kaewsuksaeng 2010, Buechert 2011, Kraj 2015, Yang 2016, Wang 2004, Zhang 2011, Suzuki 2002, Matsuda 2016, Costa 2002, Suzuki 2005, Kunieda 2005, Shi 2016, Tang 2001]
- SGR; Arabidopsis thaliana, Chlamydomonas reinhardtii [Buechert 2011, Matsuda 2016]

References:
[Kaewsuksaeng 2010] Kaewsuksaeng, S.; Yamauchi, N.; Funamoto, Y.; Aiamla-Or, S.; Shigyo, M.; Kanlayanarat, S. Partially purification of Mg-dechelatase in relation to chlorophyll degradation in broccoli (Brassica oleracea L. Italica group) florets (2010), Acta Hortic., 875, 509-514 .
[Buechert 2011] Buechert, A.; Civello, P.; Martinez, G. Characterization of Mg-dechelating substance in senescent and pre-senescent Arabidopsis thaliana leaves (2011), Biol. Plant., 55, 75-82 .
[Kraj 2015] Kraj, W. Chlorophyll degradation and the activity of chlorophyllase and Mg-dechelatase during leaf senescence in Fagus sylvatica (2015), Dendrobiology, 74, 43-57 .
[Yang 2016] Yang, R.; Wang, J.; Nie, X.; Zhuang, Y.; Gu, Z.; Guo, Q. Chlorophyll degradation and lignification of fresh-cut water fennel treated with a complex chemical solution and subsequent packaging (2016), Food Sci. Biotechnol., 25, 483-488 .
[Wang 2004] Wang, T.; Quisenberry, S.S.; Ni, X.; Tolmay, V. Enzymatic chlorophyll degradation in wheat near-isogenic lines elicited by cereal aphid (Homoptera Aphididae) feeding (2004), J. Econ. Entomol., 97, 661-667 .
[Zhang 2011] Zhang, X.; Zhang, Z.; Li, J.; Wu, L.; Guo, J.; Ouyang, L.; Xia, Y.; Huang, X.; Pang, X. Correlation of leaf senescence and gene expression/activities of chlorophyll degradation enzymes in harvested Chinese flowering cabbage (Brassica rapa var. parachinensis) (2011), J. Plant Physiol., 168, 2081-2087 .
[Suzuki 2002] Suzuki, T.; Shioi, Y. Re-examination of Mg-dechelation reaction in the degradation of chlorophylls using chlorophyllin a as a substrate (2002), Photosynth. Res., 74, 217-223 .
[Matsuda 2016] Matsuda, K.; Shimoda, Y.; Tanaka, A.; Ito, H. Chlorophyll a is a favorable substrate for Chlamydomonas Mg-dechelatase encoded by STAY-GREEN (2016), Plant Physiol. Biochem., 109, 365-373 .
[Costa 2002] Costa, M.; Civello, P.; Chaves, A.; Martínez, G. Characterization of Mg-dechelatase activity obtained from Fragaria x ananassa fruit (2002), Plant Physiol. Biochem., 40, 111-118 .
[Suzuki 2005] Suzuki, T.; Kunieda, T.; Murai, F.; Morioka, S.; Shioi, Y. Mg-dechelation activity in radish cotyledons with artificial and native substrates, Mg-chlorophyllin a and chlorophyllide a (2005), Plant Physiol. Biochem., 43, 459-464 .
[Kunieda 2005] Kunieda, T.; Amano, T.; Shioi, Y. Search for chlorophyll degradation enzyme, Mg-dechelatase, from extracts of Chenopodium album with native and artificial substrates (2005), Plant Sci., 169, 177-183 .
[Shi 2016] Shi, J.; Gao, L.; Zuo, J.; Wang, Q.; Wang, Q.; Fan, L. Exogenous sodium nitroprusside treatment of broccoli florets extends shelf life, enhances antioxidant enzyme activity, and inhibits chlorophyll-degradation (2016), Postharvest Biol. Technol., 116, 98-104 .
[Tang 2001] Tang, L.; Okazawa, A.; Fukusaki, E.; Kobayashi, A. Removal of magnesium by Mg-dechelatase is a major step in the chlorophyll-degrading pathway in Ginkgo biloba in the process of autumnal tints (2001), Z. Naturforsch. C, 55, 923-926 .